MNXR137070: TRANS-RXNAVI-26524.ce.brachyexp.MALTOTRIOSE_MALTOTRIOSE

Reaction: PMF (MNXM01) [side 1] + alpha-maltotriose (MNXM1104527) [side 1] = PMF (MNXM01) [side 2] + alpha-maltotriose (MNXM1104527) [side 2]
Mass and charge balanced. Transport between compartments.
Compounds:
- PMF (MNXM01; mnx:PMF), H, charge 1, SMILES [H+]
- alpha-maltotriose (MNXM1104527; chebi:27931), C18H32O16, charge 0, SMILES OC[C@H]1O[C@H](O[C@H]2[C@H](O)[C@@H](O)[C@@H](O[C@H]3[C@H](O)[C@@H](O)[C@@H](O)O[C@@H]3CO)O[C@@H]2CO)[C@H](O)[C@@H](O)[C@@H]1O

The same reaction in each source database:
- ModelSEED rxn12548 (TRANS-RXNAVI-26524.ce.brachyexp.MALTOTRIOSE_MALTOTRIOSE; Maltotriose transport via proton symport): H+ [outside] + Amylotriose [outside] = H+ [inside] + Amylotriose [inside]
